Beta-glucan synthesis-associated protein SKN1 (SKN1, YGR143W, UniProt P33336)

Organism: Saccharomyces cerevisiae S288C
Location: Membrane; Single-pass type II membrane protein
General function: Carbohydrate transport and metabolism
Specific function: Required for synthesis of the major beta-glucans of the yeast cell wall

Reactions
Uridine diphosphate glucose => Uridine 5'-diphosphate + hydron + (1->6)-beta-D-glucan

Metabolites
Uridine 5'-diphosphate; UDP-D-glucose; hydron

References
PMID 8321211, PMID 9169869, PMID 7929594, PMID 14562106, PMID 17287358, PMID 17563356, PMID 18407956